Causal activity model. Organism: Homo sapiens.

1. chemokine activity, enabled by CCL11 [direct assay: PMID 10072545]
   input: CCR3 [PMID 7622448]
   occurs in: extracellular region [GO_REF:0000033]
   part of: cell chemotaxis [PMID 33846499]
   directly positively regulates (+) step 2 (CCR3 C-C chemokine receptor activity) [direct assay: PMID 10072545]
2. C-C chemokine receptor activity, enabled by CCR3 [direct assay: PMID 8642344]
   input: GNA14 [PMID 18406577]
   occurs in: plasma membrane [PMID 28994588]
   part of: phospholipase C-activating G protein-coupled receptor signaling pathway (part of cell chemotaxis) [PMID 18406577]
   directly positively regulates (+) step 3 (GNA14 G protein activity) [direct assay: PMID 8642344]
3. G protein activity, enabled by GNA14 [author statement supported by traceable reference: PMID 10191087]
   input: PLCB2 [PMID 26377666]
   occurs in: cytoplasm [GO_REF:0000033]
   part of: phospholipase C-activating G protein-coupled receptor signaling pathway (part of cell chemotaxis) [PMID 18406577]
   directly positively regulates (+) step 4 (PLCB2 phosphatidylinositol-4,5-bisphosphate phospholipase C activity) [author statement supported by traceable reference: PMID 10191087]
4. phosphatidylinositol-4,5-bisphosphate phospholipase C activity, enabled by PLCB2 [direct assay: PMID 9188725]
   occurs in: cytoplasm [GO_REF:0000033]
   part of: phospholipase C-activating G protein-coupled receptor signaling pathway (part of cell chemotaxis) [PMID 18406577]

Gene products: CCL11, CCR3, GNA14, PLCB2

Model: CCL11-CCR3 axis involved in cell chemotaxis (Human)